MNXR106002: Major Facilitator(MFS)

Reaction: (R)-3-hydroxybutanoate [side 1] + pyruvate [side 2] = (R)-3-hydroxybutanoate [side 2] + pyruvate [side 1]
Mass and charge balanced. Transport between compartments.
Compounds:
- (R)-3-hydroxybutanoate (MNXM1104965; chebi:10983), C4H7O3, charge -1, SMILES C[C@@H](O)CC(=O)[O-]
- pyruvate (MNXM23; chebi:15361), C3H3O3, charge -1, SMILES CC(=O)C(=O)[O-]
EC numbers: 2.A.1.13.1

The same reaction in each source database:
- BiGG r2100 (Major Facilitator(MFS)): Pyruvate [cytosol] + (R)-3-Hydroxybutanoate [extracellular] = Pyruvate [extracellular] + (R)-3-Hydroxybutanoate [cytosol]
- VMH r2100: (R)-3-hydroxybutyrate [cytosol] + Pyruvate [extracellular] => Pyruvate [cytosol] + (R)-3-hydroxybutyrate [extracellular]
